Causal activity model. Organism: Danio rerio.

1. activity of vps41 [mutant phenotype: PMID 33764426]
   is causally upstream of or within vesicle-mediated transport [mutant phenotype: PMID 33764426]

Gene products: vps41

Model: enabled by vps41 Drer